# Adefovir
KEGG drug group DG01224

Class:
* Antiviral
* DG01890  Nucleoside reverse transcriptase inhibitor (NRTI)

Members:
* D02768  Adefovir (USAN/INN)
* D01655  Adefovir dipivoxil (USAN); Adefovir pivoxil (JAN)  <US>
